Possible Homo sapiens genes, matched automatically to the figure's text: SPACA9, SPG21, IL4, IL13, STAT6, IL10, PPARD

Caption: Figure 4. Role of PPARs in the paracrine interaction between adipocytes and adipose tissue macrophages. As sensors of dietary fatty acids, PPARs play an important role in maintenance of white adipose tissue homeostasis. In adipocytes, PPARγ activation reduces fatty acid efflux by promoting fat storage and increasing adiponectin production, which improves systemic lipid and glucose metabolism. In the macrophage, PPARs can suppress inflammatory responses by anti-inflammatory mechanisms or by Th2 polarization, which increases the production of an anti-inflammatory cytokine, IL-10. Th2 cytokines are produced locally by many cell types (eosinophils, T lymphocytes, mast cells and adipocytes) to activate downstream transcription factors in the macrophage, including STAT6 and PPARδ/PPARγ. Studies have demonstrated that disruption of the IL-13-PPARδ paracrine pathway leads to white adipose tissue inflammation and insulin resistance, highlighting the importance of PPAR signaling in controlling the initiation of metabolic inflammation.
Paper: Adipose tissue signaling by nuclear receptors in metabolic complications of obesity. David Jacobi, et al. Adipocyte. 2012 Jan 1;1(1):4-12. PMC3423221, F4
Pathway figure: Adipose tissue signaling by nuclear receptors in metabolic complications of obesity
